Reaction: Phosphatidylethanolamine(16:0/18:3(9Z,12Z,15Z)) (MNXM1093850) + CoA (MNXM727276) = (9Z,12Z,15Z)-octadecatrienoyl-CoA (MNXM1104785) + 1-hexadecanoyl-sn-glycero-3-phosphoethanolamine (MNXM32511)
Not balanced or not checked.
Compounds:
- Phosphatidylethanolamine(16:0/18:3(9Z,12Z,15Z)) (MNXM1093850; biggM:pe160183n3)
- CoA (MNXM727276; chebi:57287), C21H32N7O16P3S, charge -4, SMILES CC(C)(COP(=O)([O-])OP(=O)([O-])OC[C@H]1O[C@@H](N2C=NC3=C2N=CN=C3N)[C@H](O)[C@@H]1OP(=O)([O-])[O-])[C@@H](O)C(=O)NCCC(=O)NCCS
- (9Z,12Z,15Z)-octadecatrienoyl-CoA (MNXM1104785; chebi:74034), C39H60N7O17P3S, charge -4, SMILES CC/C=C\C/C=C\C/C=C\CCCCCCCC(=O)SCCNC(=O)CCNC(=O)[C@H](O)C(C)(C)COP(=O)([O-])OP(=O)([O-])OC[C@H]1O[C@@H](N2C=NC3=C2N=CN=C3N)[C@H](O)[C@@H]1OP(=O)([O-])[O-]
- 1-hexadecanoyl-sn-glycero-3-phosphoethanolamine (MNXM32511; chebi:73004), C21H44NO7P, charge 0, SMILES CCCCCCCCCCCCCCCC(=O)OC[C@@H](O)COP(=O)([O-])OCC[NH3+]

The same reaction in each source database:
- BiGG: Coenzyme A + Phosphatidylethanolamine(16:0/18:3(9Z,12Z,15Z)) = Alpha-Linolenoyl-CoA + 1-Acyl-sn-glycero-3-phosphoethanolamine (n-C16:0)

Names: 2-lysophosphatidylethanolamine O-acyl transferase (16:0/18:3(9Z,12Z,15Z))

Source identifiers: BiGG LPEAT_PALM_ALNA_sn2_c
MetaNetX MNXR159415
